# Vcp-Ufd1-Npl4-IP3 receptor complex
Organism: Mus musculus
Source: CORUM 5.0

Subunits:
1. Itpr1
2. Nploc4
3. Ufd1
4. Vcp